TBL2 (Homo sapiens): relations recorded in Comparative Toxicogenomics Database
Pathway Commons computed the links between genes from records about chemicals. Many just mean that two genes share a chemical or a treatment in the cited papers.

TBL2 has its state changed by OGA.
TBL2 is affected by 17beta-estradiol [PMID 31614463]; 2,2',4,4'-Tetrabromodiphenyl ether [PMID 19095052]; 4-\{[(5,5,8,8-tetramethyl-5,6,7,8-tetrahydronaphthalen-2-yl)carbonyl]amino\}benzoic acid [PMID 16982809]; Aroclor 1254 [PMID 16934159]; Bisphenol B [PMID 34186270]; CGP 52608 [PMID 28238834]; Delta(9)-tetrahydrocannabinol [PMID 29691375]; N(alpha)-methyl-L-tryptophan [PMID 31054353]; Rosiglitazone [PMID 16982809]; all-trans-retinoic acid [PMID 33167477]; aristolochic acid A [PMID 33212167]; benzo[a]pyrene [PMID 27901495]; cadmium dichloride [PMID 26472689]; copper(II) sulfate [PMID 19549813]; cyclosporin A [PMID 20106945, 25562108, 27989131]; disodium selenite [PMID 18175754]; enzyme inhibitor [PMID 23301498]; ethyl methanesulfonate [PMID 23649840]; ivermectin [PMID 32959892]; methyl methanesulfonate [PMID 23649840]; ribonucleotide; valproic acid [PMID 17292431, 25979313].
TBL2 is in a complex with RORA.